Ortholog: MATE family, multidrug and toxin extrusion protein
KEGG ortholog K03327
Symbol: SLC47A, MATE, DTX

## Functional classification
* KEGG Orthology (KO) > Brite Hierarchies > Protein families: signaling and cellular processes > Transporters
* Transporters > Solute carrier family (SLC) > SLC47: Multidrug and toxin extrusion (MATE) family

## Genes in model organisms
* Homo sapiens (human): SLC47A2, SLC47A1
* Mus musculus (house mouse): Slc47a2, Slc47a1
* Saccharomyces cerevisiae (budding yeast): YDR338C, ERC1
* Arabidopsis thaliana (thale cress): AT1G11670, RSH2, AT1G15150, AT1G15160, AT1G15170, AT1G15180, AT1G23300, AT1G33080, AT1G33090, AT1G33100, AT1G33110, AT1G47530, ZF14, AT1G61890, AT1G64820, AT1G66760, AT1G66780, AT1G71140, AT1G71870, AT1G73700, DTX1, AT2G04050, AT2G04066, AT2G04070, AT2G04080, AT2G04090, AT2G04100, AT2G21340, AT2G34360, AT2G38510, AT3G03620, AT3G21690, AT3G23550, ALF5, AT3G26590, TT12, AT4G00350, AT4G21903, AT4G21910, AT4G22790, AT4G23030, DTX35, ADS1, EDS5, AT5G10420, AT5G17700, AT5G19700, AT5G38030, AT5G44050, AT5G49130, AT5G52050, AT5G52450, AT5G65380
* Rattus norvegicus (rat): Slc47a1, Slc47a2
* Danio rerio (zebrafish): slc47a5, slc47a3, slc47a1, slc47a4, slc47a2.1, slc47a2.2
* Schizosaccharomyces pombe (fission yeast): SPOM_SPCC4B3.13, SPOM_SPAC323.07C, SPOM_SPAC11D3.06
* Oryza sativa japonica (Japanese rice): 107276046, 107276262, 107276484, 107278980, 107279322, 4324144, 4324490, 4325491, 4328128, 4330303, 4331178, 4331884, 4333287, 4333288, 4333289, 4333291, 4333501, 4334722, 4334854, 4335602, 4336717, 4341093, 4341095, 4341096, 4342011, 4342209, 4343318, 4343383, 4345846, 4346253, 4346338, 4347324, 4348245, 4348368, 4348369, 4349644, 4349662, 4351382, 4351384, 4352793, 9269996, 9270049, 9270974, 9271191, 9271721
* Pseudomonas aeruginosa PAO1: PA1361, PA4821, PA5294

## Cross-references
* GO: 0042910
* TC: 2.A.66.1

## References
* Zhang X et al. Molecular identification and functional characterization of rabbit MATE1 and MATE2-K. Am J Physiol Renal Physiol 293:F360-70 (2007) doi:10.1152/ajprenal.00102.2007
* Tsuda M et al. Targeted disruption of the multidrug and toxin extrusion 1 (mate1) gene in mice reduces renal secretion of metformin. Mol Pharmacol 75:1280-6 (2009) doi:10.1124/mol.109.056242
* Li L et al. Functional cloning and characterization of a plant efflux carrier for multidrug and heavy metal detoxification. J Biol Chem 277:5360-8 (2002) doi:10.1074/jbc.M108777200
* Thompson EP et al. An Arabidopsis flavonoid transporter is required for anther dehiscence and pollen development. J Exp Bot 61:439-51 (2010) doi:10.1093/jxb/erp312
